Source: MetaCyc pathway diagram

Processes:
1. H2O + asn => asp + ammonium
   catalysed by: isoaspartyl peptidase/L-asparaginase (isoaspartyl peptidase/L-asparaginase alpha chain, isoaspartyl peptidase/L-asparaginase beta chain); L-asparaginase; L-asparaginase (needs or is activated by phosphate, hydrogen cyanide, his, iodide, glutathione, cys, EDTA) (inhibited by Ni2+, D-asparagine, Cu2+, p-chloromercuribenzoate, Hg2+, Zn2+, Fe2+, iodoacetamide); AnsB (inhibited by asp [outer membrane-bounded periplasmic space]); b0828 (IaaAα, IaaAβ); asparaginase (needs or is activated by Na+, K+, Rb+) (inhibited by bromide, ammonia, asp, Hg2+); AnsA (needs or is activated by asn) (inhibited by 5-diazo-4-oxo-norvaline); L-asparaginase (inhibited by asp, D-asparagine); 60 kDa lysophospholipase

This is the pathway L-asparagine degradation I

Identifier: ASPARAGINE-DEG1-PWY
